MNXR176817: RXN-4544.c

Reaction: cis-hydroxy-prenyl-tRNA = tRNA-Containing-6Isopentenyladenosine
Not balanced or not checked.
Compounds:
- cis-hydroxy-prenyl-tRNA (MNXM726714; metacycM:Cis-Prenyl-tRNAs), C15H19N5O11P2*2, charge -2, SMILES [*]OP(=O)([O-])OC[C@H]1O[C@@H](N2C=NC3=C(NC/C=C(/C)CO)N=CN=C32)[C@H](O)[C@@H]1OP(=O)([O-])O[*]
- tRNA-Containing-6Isopentenyladenosine (MNXM741489; seedM:cpd28549), C15H19N5O10P2*2, charge -2, SMILES [*]OP(=O)([O-])OC[C@H]1O[C@@H](N2C=NC3=C(NCC=C(C)C)N=CN=C32)[C@H](O)[C@@H]1OP(=O)([O-])O[*]

The same reaction in each source database:
- ModelSEED rxn23958 (RXN-4544.c): tRNA-Containing-6Isopentenyladenosine = Cis-Prenyl-tRNAs
